EC 1.14.14.30: isobutylamine N-monooxygenase

Reaction catalysed:
- 2-methylpropan-1-amine + FADH2 + O2 = N-(2-methylpropyl)hydroxylamine + FAD + H2O + 2 H(+)
- 2-methylpropan-1-amine + FMNH2 + O2 = N-(2-methylpropyl)hydroxylamine + FMN + H2O + 2 H(+)
Comments:
- The enzyme, characterized from the bacterium Streptomyces viridifaciens, is part of a two component system that also includes a flavin reductase, which provides reduced flavin mononucleotide for this enzyme.
- The enzyme, which is involved in the biosynthesis of the azoxy antibiotic valanimycin, has a similar activity with either FMNH2 or FADH2.
- It exhibits broad specificity, and also accepts propan-1-amine, butan-1-amine, butan-2-amine and benzylamine.
Class: Oxidoreductases (EC 1.-.-.-) > Acting on paired donors, with incorporation or reduction of molecular oxygen. The oxygen incorporated need not be derived from O2 (EC 1.14.-.-) > With reduced flavin or flavoprotein as one donor, and incorporation of one atom of oxygen (EC 1.14.14.-)
Rhea reactions: 2-methylpropan-1-amine + FADH2 + O2 = N-(2-methylpropyl)hydroxylamine + FAD + H2O + 2 H(+) (RHEA:48864); 2-methylpropan-1-amine + FMNH2 + O2 = N-(2-methylpropyl)hydroxylamine + FMN + H2O + 2 H(+) (RHEA:49804)

Swiss-Prot proteins (1 in 1 organisms):
- Streptomyces viridifaciens: vlmH (P96072)
